Candidate Homo sapiens genes, from OCR of the figure and alias matching: PTCH1, SMO, BMPR2, CTNNB1, GSK3B, SMAD5, SMAD1, GLI3, GLI1, HIP1, MSX2, RUNX2, SP7, BGLAP, SPP1, MSC

Caption: Pathway interaction schematic constructed to demonstrate overlap of gene expression data with critical osteogenic pathways. Pathways for BMP, HH, and Wnt signaling are shown with upregulated genes (gray) and the similarly expressed Runx2 (black) highlighted. (a) BMP ligands bind with BMP receptor subunits stimulating Smad 1/5/8 to couple with Smad 4. (b) HH binding to PTCH1 surface protein prevents inhibition of SMO, permitting production of Gli2/3 and subsequent transcription of Gli1 and Hip1. (c) Wnt interacting with Fz surface protein leads to release and subsequent accumulation of β-Cantenin, which then couples with TCF/LEF and CBP-p300. (a–c) BMP, HH, and Wnt pathways culminate in upregulation of crucial osteogenic transcription factors, including Runx2 and Sp7. (d) Naive MSCs are stimulated through matrix proteins toward osteolineage and differentiate to osteoprogenitor cells expressing primary cell attachment proteins, including Col1 and FN. (e) Induction of osteoprogenitor cells by osteo-related transcription factors results in early maturation stages for OB cells promoting proliferation and expression of ALP. Late-stage development of OB cells shows increased expression of osteocalcin (BGLAP) and ON proteins. (f) Mature OBs demonstrate reduced proliferative characteristics and enhanced expression of osteopontin (SPP1) protein. Matrix mineralization through OB activity during differentiation toward osteocytes results in bone mass formation. ALP, alkaline phosphatase protein; BMP, bone morphogenetic protein; Col1, collagen 1; FN, fibronectin; HH, Hedgehog; OB, osteoblastic; ON, osteonectin; SMO, smoothened.
Paper: Multiomics Evaluation of Human Fat-Derived Mesenchymal Stem Cells on an Osteobiologic Nanocomposite. Austin Bow, et al. Biores Open Access. 2020;9(1):37-50. PMC7047255, F7
Pathway figure: Pathway interaction schematic constructed to demonstrate overlap of gene expression data with critical osteogenic pathways
